Putative beta-phosphoglucomutase (ycjU, b1317, UniProt P77366); also called Beta-PGM

Organism: Escherichia coli K-12 MG1655
EC: 5.4.2.6
Location: Cytoplasmic
General function: Involved in beta-phosphoglucomutase activity
Specific function: Reversible transformation of glucose 6-phosphate and beta-glucose 1-phosphate

Metabolites:
beta-D-Glucose 1-phosphate; beta-D-Glucose 6-phosphate; Glucose 6-phosphate; β-D-glucose 1-phosphate

Gene Ontology:
Function: beta-phosphoglucomutase activity; catalytic activity; hydrolase activity; intramolecular transferase activity; intramolecular transferase activity, phosphotransferases; isomerase activity
Process: metabolic process

References:
PMID 9097039, PMID 9278503, PMID 16738553